Pathway figure: Protective Mechanism of Humanin Against Oxidative Stress in Aging-Related Cardiovascular Diseases
Paper: Protective Mechanism of Humanin Against Oxidative Stress in Aging-Related Cardiovascular Diseases. He Cai, et al. Front Endocrinol (Lausanne). 2021;12:683151. PMC8222669, F6
Automatic matches of the figure's words to Homo sapiens gene names (unchecked): KEAP1, MTOR, STAT3, JAK2
Automatic matches of the figure's words to Mus musculus gene names (unchecked): Keap1, Mtor, Stat3, Jak2

Caption: Regulation of HN on redox system in ACVD. HN activates AMPK and PI3K/AKT, JAK2/STAT3 signaling pathways, induces CMA, promotes Nrf2 release, and inhibits JNK/p38MAPK pathway, inhibits oxidative stress damage and ACVD (inside the box: the red font represents the future research direction, the blue thick arrow represents the influence of HN on the five signal pathways, and other signs form a signal network).
